Curated chemical-gene interactions, Comparative Toxicogenomics Database
Organism: Rattus norvegicus

The compound results in decreased expression of mRNA:
- Adgre1, Ccl2, Itgam, Socs1, Socs3, Tgfb1, Tnf (PMID 30365523)
- Acta2, Col1a1, Mmp13, Timp1 (PMID 21863215)
- Crh (PMID 15099659)

The compound results in increased expression of mRNA:
- Cpt1a, Gsta1, Hmox1, Nfe2l2, Nqo1, Ppara, Txnrd1 (PMID 30365523)

The compound results in increased expression of protein:
- Hmox1, Nqo1 (PMID 30365523)
- Prl (PMID 15099659)

The compound results in decreased expression of protein:
- Gpt (PMID 30365523)
- Serpine1 (PMID 17882151)

The compound binds to protein:
- Cnr1 (PMID 31202911)

The compound results in decreased activity of protein:
- Cnr1 (PMID 26558620)

The compound affects the expression of mRNA:
- Pten (PMID 32833042)

The compound results in increased activity of protein:
- Th (PMID 15882845)

Interactions in context:
- the compound inhibits the reaction [Dronabinol results in decreased phosphorylation of AKT1 protein] (PMID 31917333)
- Cannabidiol inhibits the reaction [Poly I-C inhibits the reaction [the compound binds to CNR1 protein]] (PMID 31202911)
- Poly I-C inhibits the reaction [the compound binds to CNR1 protein] (PMID 31202911)
- the compound binds to and results in decreased activity of CNR1 protein (PMID 11558437, 12509806, 16554168)
- [the compound binds to and results in decreased activity of CNR1 protein] which results in decreased susceptibility to (3R)-((2,3-dihydro-5-methyl-3-((4-morpholinyl)methyl)pyrrolo-(1,2,3-de)-1,4-benzoxazin-6-yl)(1-naphthalenyl))methanone (PMID 17572696)
- [the compound binds to and results in decreased activity of CNR1 protein] which results in decreased susceptibility to palmidrol analog (PMID 17558434)
- the compound inhibits the reaction [1-(5-fluoropentyl)-3-(1-naphthoyl)indole analog binds to CNR1 protein] (PMID 26397760)
- the compound inhibits the reaction [1-(5-fluoropentyl)-3-(1-naphthoyl)indole binds to CNR1 protein] (PMID 26397760)
- the compound inhibits the reaction [[3-(2-hydroxy-4-(1,1-dimethylheptyl)phenyl)-4-(3-hydroxypropyl)cyclohexanol binds to and results in increased activity of CNR1 protein] inhibits the reaction [IFNG protein affects the reaction [Lipopolysaccharides results in increased abundance of Nitric Oxide]]] (PMID 11727767)
- the compound inhibits the reaction [[3-(2-hydroxy-4-(1,1-dimethylheptyl)phenyl)-4-(3-hydroxypropyl)cyclohexanol binds to and results in increased activity of CNR1 protein] inhibits the reaction [Potassium Chloride results in increased transport of Calcium]] (PMID 12421626)
- the compound inhibits the reaction [[3-(2-hydroxy-4-(1,1-dimethylheptyl)phenyl)-4-(3-hydroxypropyl)cyclohexanol binds to and results in increased activity of CNR1 protein] which results in decreased abundance of Nitric Oxide] (PMID 10027878)
- the compound inhibits the reaction [[(3R)-((2,3-dihydro-5-methyl-3-((4-morpholinyl)methyl)pyrrolo-(1,2,3-de)-1,4-benzoxazin-6-yl)(1-naphthalenyl))methanone binds to and results in increased activity of CNR1 protein] inhibits the reaction [Potassium Chloride results in increased transport of Calcium]] (PMID 12421626)
- the compound inhibits the reaction [Dronabinol results in increased activity of CNR1 protein] (PMID 11517236)
- the compound inhibits the reaction [Dronabinol results in increased phosphorylation of CREB1 protein] (PMID 15913574)
- Dronabinol affects the reaction [the compound results in decreased expression of CRH mRNA] (PMID 15099659)
- the compound inhibits the reaction [HU 211 results in decreased expression of CRH mRNA] (PMID 12968131)
- [(3R)-((2,3-dihydro-5-methyl-3-((4-morpholinyl)methyl)pyrrolo-(1,2,3-de)-1,4-benzoxazin-6-yl)(1-naphthalenyl))methanone co-treated with the compound] affects the expression of FAAH mRNA (PMID 32833042)
- the compound inhibits the reaction [Dronabinol results in increased expression of FOS protein] (PMID 9751146)
- the compound inhibits the reaction [Dronabinol results in increased expression of FOSB protein] (PMID 9751146)
- the compound inhibits the reaction [Dronabinol results in increased expression of FOSL1 protein] (PMID 9751146)
- the compound inhibits the reaction [Dronabinol results in increased expression of FOSL2 protein] (PMID 9751146)
- the compound inhibits the reaction [(3R)-((2,3-dihydro-5-methyl-3-((4-morpholinyl)methyl)pyrrolo-(1,2,3-de)-1,4-benzoxazin-6-yl)(1-naphthalenyl))methanone inhibits the reaction [[Lipopolysaccharides co-treated with IFNG protein] results in increased abundance of Nitric Oxide]] (PMID 11520904)
- the compound inhibits the reaction [Cannabinol inhibits the reaction [[Lipopolysaccharides co-treated with IFNG protein] results in increased abundance of Nitric Oxide]] (PMID 11520904)
- the compound inhibits the reaction [[Lipopolysaccharides co-treated with IFNG protein co-treated with (3R)-((2,3-dihydro-5-methyl-3-((4-morpholinyl)methyl)pyrrolo-(1,2,3-de)-1,4-benzoxazin-6-yl)(1-naphthalenyl))methanone] results in decreased expression of NOS2 mRNA] (PMID 11520904)
- the compound inhibits the reaction [Dronabinol results in decreased expression of LHB protein] (PMID 9825732)
- the compound inhibits the reaction [3-(2-hydroxy-4-(1,1-dimethylheptyl)phenyl)-4-(3-hydroxypropyl)cyclohexanol results in increased phosphorylation of and results in increased activity of MAPK1 protein] (PMID 12657697)
- the compound inhibits the reaction [(3R)-((2,3-dihydro-5-methyl-3-((4-morpholinyl)methyl)pyrrolo-(1,2,3-de)-1,4-benzoxazin-6-yl)(1-naphthalenyl))methanone results in increased phosphorylation of and results in increased activity of MAPK1 protein] (PMID 12657697)
- the compound inhibits the reaction [anandamide results in increased phosphorylation of and results in increased activity of MAPK1 protein] (PMID 12657697)
- the compound inhibits the reaction [Dronabinol results in decreased phosphorylation of MAPK1 protein] (PMID 31917333)
- the compound inhibits the reaction [Dronabinol results in increased phosphorylation of and results in increased activity of MAPK1 protein] (PMID 12657697)
- the compound inhibits the reaction [glyceryl 2-arachidonate results in decreased phosphorylation of MAPK1 protein] (PMID 31917333)
- the compound inhibits the reaction [glyceryl 2-arachidonate results in increased phosphorylation of and results in increased activity of MAPK1 protein] (PMID 12657697)
- the compound inhibits the reaction [3-(2-hydroxy-4-(1,1-dimethylheptyl)phenyl)-4-(3-hydroxypropyl)cyclohexanol results in increased phosphorylation of and results in increased activity of MAPK3 protein] (PMID 12657697)
- the compound inhibits the reaction [(3R)-((2,3-dihydro-5-methyl-3-((4-morpholinyl)methyl)pyrrolo-(1,2,3-de)-1,4-benzoxazin-6-yl)(1-naphthalenyl))methanone results in increased phosphorylation of and results in increased activity of MAPK3 protein] (PMID 12657697)
- the compound inhibits the reaction [anandamide results in increased phosphorylation of and results in increased activity of MAPK3 protein] (PMID 12657697)
- the compound inhibits the reaction [Dronabinol results in decreased phosphorylation of MAPK3 protein] (PMID 31917333)
- the compound inhibits the reaction [Dronabinol results in increased phosphorylation of and results in increased activity of MAPK3 protein] (PMID 12657697)
- the compound inhibits the reaction [glyceryl 2-arachidonate results in decreased phosphorylation of MAPK3 protein] (PMID 31917333)
- the compound inhibits the reaction [glyceryl 2-arachidonate results in increased phosphorylation of and results in increased activity of MAPK3 protein] (PMID 12657697)
- the compound inhibits the reaction [(3R)-((2,3-dihydro-5-methyl-3-((4-morpholinyl)methyl)pyrrolo-(1,2,3-de)-1,4-benzoxazin-6-yl)(1-naphthalenyl))methanone results in increased expression of MBP protein] (PMID 17880390)
- [(3R)-((2,3-dihydro-5-methyl-3-((4-morpholinyl)methyl)pyrrolo-(1,2,3-de)-1,4-benzoxazin-6-yl)(1-naphthalenyl))methanone co-treated with the compound] affects the expression of NAPEPLD mRNA (PMID 32833042)
- the compound affects the reaction [PRKN mutant form affects the activity of TH protein] (PMID 15882845)
- Dronabinol affects the reaction [the compound results in increased expression of PRL protein] (PMID 15099659)
- the compound inhibits the reaction [Dronabinol results in decreased expression of PRL protein] (PMID 9825732)
- [(3R)-((2,3-dihydro-5-methyl-3-((4-morpholinyl)methyl)pyrrolo-(1,2,3-de)-1,4-benzoxazin-6-yl)(1-naphthalenyl))methanone co-treated with the compound] affects the expression of PTEN mRNA (PMID 32833042)
- the compound inhibits the reaction [Dronabinol results in increased activity of TH protein] (PMID 10700552, 9188039)
- the compound inhibits the reaction [methanandamide affects the expression of THY1 mRNA] (PMID 17591864)

Effects on cell and tissue processes:
- the compound inhibits the reaction [1-(5-fluoropentyl)-3-(4-methyl-1-naphthoyl)indole results in decreased action potential], in Hippocampus, Neurons, Cells, Cultured (PMID 27262380)
- the compound inhibits the reaction [1-pentyfluoro-1H-indole-3-carboxylic acid 8-quinolinyl ester results in decreased action potential], in Hippocampus, Neurons, Cells, Cultured (PMID 27262380)
- the compound results in decreased adult feeding behavior (PMID 30365523)
- the compound inhibits the reaction [istradefylline results in increased adult locomotory behavior] (PMID 21752341)
- the compound inhibits the reaction [SCH 442416 affects adult locomotory behavior] (PMID 21752341)
- the compound results in decreased adult locomotory behavior (PMID 21752341)
- the compound results in decreased apoptotic process, in Hepatocytes (PMID 30365523)
- the compound inhibits the reaction [[Dronabinol results in increased associative learning] which results in increased susceptibility to 1-(5-fluoropentyl)-3-(1-naphthoyl)indole] (PMID 26397760)
- the compound inhibits the reaction [Dronabinol inhibits the reaction [allyl isothiocyanate results in increased behavioral response to chemical pain]], in Dura Mater (PMID 29111112)
- the compound inhibits the reaction [(3R)-((2,3-dihydro-5-methyl-3-((4-morpholinyl)methyl)pyrrolo-(1,2,3-de)-1,4-benzoxazin-6-yl)(1-naphthalenyl))methanone analog inhibits the reaction [Iodoacetic Acid results in increased behavioral response to pain]], in Leg (PMID 30945071)
- the compound inhibits the reaction [Dronabinol results in decreased behavioral response to pain] (PMID 32717503)
- the compound inhibits the reaction [Dronabinol results in decreased behavioral response to pain], in Foot (PMID 30225659)
- the compound inhibits the reaction [HU 211 inhibits the reaction [Iodoacetic Acid results in increased behavioral response to pain]], in Leg (PMID 30945071)
- the compound inhibits the reaction [palmidrol inhibits the reaction [Iodoacetic Acid results in increased behavioral response to pain]], in Leg (PMID 30945071)
- the compound affects the reaction [1-pentyl-3-(1-naphthoyl)indole inhibits the reaction [Magnesium affects cellular calcium ion homeostasis]], in Hippocampus, Neurons, Cells, Cultured (PMID 27262380)
- the compound inhibits the reaction [Magnesium affects cellular calcium ion homeostasis], in Hippocampus, Neurons, Cells, Cultured (PMID 27262380)
- the compound inhibits the reaction [Dronabinol results in decreased cellular glutamate homeostasis], in Nucleus Accumbens (PMID 30151725)
- the compound inhibits the reaction [[Dronabinol results in decreased cellular glutamate homeostasis] which results in increased abundance of Glutamic Acid], in Nucleus Accumbens (PMID 30151725)
- the compound inhibits the reaction [[Smoke results in increased abundance of Dronabinol] which results in decreased exploration behavior], in Serum (PMID 27065006)
- iodopravadoline promotes the reaction [the compound inhibits the reaction [Dronabinol results in decreased flagellated sperm motility]], in Spermatogonia (PMID 29454037)
- the compound inhibits the reaction [Dronabinol results in decreased flagellated sperm motility], in Spermatogonia (PMID 29454037)
- the compound promotes the reaction [iodopravadoline inhibits the reaction [Dronabinol results in decreased flagellated sperm motility]], in Spermatogonia (PMID 29454037)
- the compound inhibits the reaction [1-(5-fluoropentyl)-3-(1-naphthoyl)indole results in increased heat dissipation], in Body Regions (PMID 28846955)
- the compound inhibits the reaction [1-pentyl-3-(1-naphthoyl)indole results in increased heat dissipation], in Body Regions (PMID 28846955)
- the compound inhibits the reaction [3-(2-hydroxy-4-(1,1-dimethylheptyl)phenyl)-4-(3-hydroxypropyl)cyclohexanol results in increased heat dissipation], in Body Regions (PMID 28846955)
- the compound inhibits the reaction [Dronabinol results in increased heat dissipation], in Body Regions (PMID 28846955)
- the compound inhibits the reaction [methyl (1-(5-fluoropentyl)-1H-indazole-3-carbonyl)valinate results in decreased heat dissipation], in Body Regions (PMID 27421060)
- the compound inhibits the reaction [XLR-11 results in increased heat dissipation], in Body Regions (PMID 28846955)
- the compound results in decreased import into cell, in Adipose Tissue, Brown (PMID 29650773)
- [the compound results in decreased import into cell] which results in decreased import of 5-((3-fluoromethoxy)phenyl)-3-(1-phenylethylamino)-1-(4-trifluoromethylphenyl)pyrrolidin-2-one, in Adipose Tissue, Brown (PMID 29650773)
- the compound inhibits the reaction [Dronabinol results in increased kynurenic acid metabolic process], in Nucleus Accumbens (PMID 30151725)
- the compound inhibits the reaction [[Dronabinol results in increased kynurenic acid metabolic process] which results in decreased abundance of Kynurenic Acid], in Nucleus Accumbens (PMID 30151725)
- the compound affects lipid catabolic process, in Liver (PMID 30365523)
- [the compound affects lipid catabolic process] which results in decreased abundance of Malondialdehyde, in Liver (PMID 30365523)
- the compound results in increased lipid catabolic process, in Adipose Tissue (PMID 18276749)
- the compound results in decreased lipid droplet formation, in Hepatocytes (PMID 30365523)
- the compound affects the reaction [JHW 015 affects locomotion involved in locomotory behavior] (PMID 28914627)
- the compound inhibits the reaction [TRH protein results in increased monoatomic ion channel activity], in Paraventricular Hypothalamic Nucleus, Neurons (PMID 26470810)
- the compound affects the reaction [8-Hydroxy-2-(di-n-propylamino)tetralin results in increased muscle contraction], in Lip (PMID 30460515)
- the compound inhibits the reaction [3-(1-hexylcyclobut-1-yl)-6a,7,8,9,10,10a-hexahydro-6,6-dimethyl-6H-dibenzo(b,d)pyran-1,9 diol results in increased muscle contraction], in Lip (PMID 30460515)
- iodopravadoline promotes the reaction [the compound inhibits the reaction [Dronabinol results in increased negative regulation of flagellated sperm motility]], in Spermatogonia (PMID 29454037)
- the compound inhibits the reaction [Dronabinol results in increased negative regulation of flagellated sperm motility], in Spermatogonia (PMID 29454037)
- the compound promotes the reaction [iodopravadoline inhibits the reaction [Dronabinol results in increased negative regulation of flagellated sperm motility]], in Spermatogonia (PMID 29454037)
- the compound inhibits the reaction [Dronabinol results in decreased neuron projection extension], in Neurons, Cells, Cultured (PMID 31917333)
- the compound inhibits the reaction [glyceryl 2-arachidonate results in decreased neuron projection extension], in Neurons, Cells, Cultured (PMID 31917333)
- [(3R)-((2,3-dihydro-5-methyl-3-((4-morpholinyl)methyl)pyrrolo-(1,2,3-de)-1,4-benzoxazin-6-yl)(1-naphthalenyl))methanone co-treated with the compound] affects oocyte development, in Ovary (PMID 32833042)
- the compound affects oocyte development, in Ovary (PMID 32833042)
- the compound results in decreased positive regulation of eating behavior (PMID 23072421)
- the compound inhibits the reaction [Dronabinol results in increased positive regulation of glutamate secretion], in Cerebral Cortex, Astrocytes, Cells, Cultured (PMID 30151725)
- the compound results in increased positive regulation of locomotion involved in locomotory behavior (PMID 27065006)
- [[Smoke results in increased abundance of Dronabinol] which results in increased positive regulation of response to drug] which results in increased susceptibility to the compound, in Serum (PMID 27065006)
- the compound inhibits the reaction [JHW 015 results in decreased response to heat], in Tail (PMID 28914627)
- the compound affects triglyceride metabolic process, in Hepatocytes (PMID 30365523)
- [the compound affects triglyceride metabolic process] which results in decreased abundance of Triglycerides, in Hepatocytes (PMID 30365523)
- the compound inhibits the reaction [3-(5-dimethylcarbamoylpent-1-enyl)-N-(2-hydroxy-1-methylethyl)benzamide inhibits the reaction [Methoxamine results in increased vasoconstriction]], in Mesenteric Arteries (PMID 17891160)
- the compound inhibits the reaction [(3R)-((2,3-dihydro-5-methyl-3-((4-morpholinyl)methyl)pyrrolo-(1,2,3-de)-1,4-benzoxazin-6-yl)(1-naphthalenyl))methanone analog inhibits the reaction [Norepinephrine results in increased vasoconstriction]], in Retina, Capillaries (PMID 29059679)
- the compound inhibits the reaction [N-arachidonylglycine inhibits the reaction [Phenylephrine results in increased vasoconstriction]], in Mesenteric Arteries (PMID 27890711)

Compound: Rimonabant (MeSH D000077285)
